MNXR158220: Transport of HisPheArg, Extracellular

Reaction: PMF [side 1] + Histidyl-Phenylalanyl-Arginine [side 1] = PMF [side 2] + Histidyl-Phenylalanyl-Arginine [side 2]
Mass and charge balanced. Transport between compartments.
Compounds:
- PMF (MNXM01; mnx:PMF), H, charge 1, SMILES [H+]
- Histidyl-Phenylalanyl-Arginine (MNXM744749; biggM:hisphearg), C21H31N8O4, charge 1, SMILES NC(=[NH2+])NCCC[C@@H](NC(=O)[C@H](CC1=CC=CC=C1)NC(=O)[C@H](N)CC1=CNC=N1)C(=O)O

The same reaction in each source database:
- BiGG HISPHEARGt (Transport of HisPheArg, Extracellular): H+ [cytosol] + Histidyl-Phenylalanyl-Arginine [cytosol] = H+ [extracellular] + Histidyl-Phenylalanyl-Arginine [extracellular]
